MNXR195693: reaction in the MetaNetX namespace

Reaction: 4-Methylene-2-oxoglutarate = 4-methylene-L-glutamate
Not balanced or not checked.
Compounds:
- 4-Methylene-2-oxoglutarate (MNXM1369193; chebi:1898), C6H6O5, charge 0, SMILES C=C(CC(=O)C(=O)O)C(=O)O
- 4-methylene-L-glutamate (MNXM2086; chebi:58733), C6H8NO4, charge -1, SMILES C=C(C[C@H]([NH3+])C(=O)[O-])C(=O)[O-]

The same reaction in each source database:
- KEGG R02713: 4-Methylene-L-glutamate <=> 4-Methylene-2-oxoglutarate
